Reaction: a ubiquinone (MNXM1088977) + 2 superoxide (MNXM1107906) = a ubiquinol (MNXM1088978) + 2 O2 (MNXM735438)
Not balanced or not checked.

The same reaction in each source database:
- Rhea: a ubiquinol + 2 O2 = 2 superoxide + a ubiquinone + 2 H(+)

Names: superoxide oxidase
EC numbers: 1.10.3.17 (superoxide oxidase)
Source identifiers: Rhea 29171
MetaNetX MNXR166573
